MNXR206517: reaction in the MetaNetX namespace

Reaction: 3(S)-hydroxy-5Z,8Z-tetradecadienoyl-CoA (MNXM1560315) = trans-2-cis,cis-5,8-tetradecatrienoyl-CoA (MNXM1560318) + H2O (WATER)
Mass and charge balanced.

The same reaction in each source database:
- VMH RE1521M: Water + trans-2-cis,cis-5,8-tetradecatrienoyl-CoA => 3(S)-hydroxy-5Z,8Z-tetradecadienoyl-CoA
- VMH RE1521X: Water + trans-2-cis,cis-5,8-tetradecatrienoyl-CoA => 3(S)-hydroxy-5Z,8Z-tetradecadienoyl-CoA
